nitrilotriacetate degradation

3 reactions in ModelSEED biochemistry, ordered through shared intermediates.

1. nitrilotriacetate,FMNH2:oxygen oxidoreductase (glyoxylate-forming) (rxn16639): O2 + FMNH2 + Triglycollamic acid => H2O + Glyoxalate + FMN + Iminodiacetate. EC 1.14.14.10
2. RXN-9710.c (rxn25779): H2O + Iminodiacetate => Glycine + Glyoxalate + 2 H+
3. unnamed reaction (rxn40587): H2O + Iminodiacetate + Acceptor <=> Glycine + Glyoxalate + Donor-H2

Classes: Carboxylate Degradation; Degradation/Utilization/Assimilation